Evasion of Oxidative Stress Induced Senescence Due to Defective p16INK4A binding to CDK4

Organism: Homo sapiens
Source: Reactome R-HSA-9632697

Parent pathway: Evasion of Oxidative Stress Induced Senescence Due to p16INK4A Defects

Missense mutations and small indels in the CDKN2A gene, which result in amino acid changes in p16INK4A that impair its ability to bind to CDK4, interfere with p16INK4A-mediated, oxidative stress-induced, cellular senescence (Chen 2000, Vurusaner et al. 2012).
Loss-of-function mutations in p16INK4A can also contribute to cancer by interfering with p16INK4A-mediated inhibition of NFKB signaling (Becker et al. 2005).
PMID: 15913553, 10911952, 22019631

Steps:

Reaction 1: p16INK4A mutants do not bind CDK4
Wild type p16INK4A is able to form a complex with either CDK4 or CDK6 and prevent formation of catalytically active CDK complexes consisting of CDK4 or CDK6 and D-type cyclins (CCND). Several CDKN2A missense mutations found in cancer lead to amino acid substitutions in p16INK4A that impair binding of p16INK4A mutants to CDK4 while binding of these mutants to CDK6 is preserved. Functionally tested p16INK4A mutants that bind to CDK6 but not to CDK4 are:
p16INK4A R24P (Harland et al. 1997, Becker et al. 2001, Jones et al. 2007, McKenzie et al. 2010)
p16INK4A E88K (Ruas et al. 1999)
p16INK4A R112_L113insR (Ruas et al. 1999)
p16INK4A R24P is partially functional in inhibiting cellular proliferation (Jones et al. 2007), but its activity is severely reduced (Becker et al. 2001). Partial functionality in inhibition of cellular proliferation is also attributed to p16INK4A E88K (Ruas et al. 1999), but experimental evidence is lacking. The ability of p16INK4A R112_L113insR to inhibit cellular proliferation has not been tested.
A number of p16INK4A missense mutants have only been tested for their ability to bind to CDK4, but not CDK6. Mutants impaired in CDK4 binding whose binding to CDK6 has not been established include:
p16INK4A T18_A19dup (Kannengiesser et al. 2009)
p16INK4A G23D (Scaini et al. 2009, Kannengiesser et al. 2009, McKenzie et al. 2010)
p16INK4A G35A (Kannengiesser et al. 2009, McKenzie et al. 2010, Scaini et al. 2014)
p16INK4A G35V (Kannengiesser et al. 2009, McKenzie et al. 2010, Scaini et al. 2014)
p16INK4A A60R (Kannengiesser et al. 2009, McKenzie et al. 2010)
p16INK4A A60V (Kannengiesser et al. 2009, McKenzie et al. 2010)
p16INK4A G67_N71del (Kannengiesser et al. 2009)
p16INK4A D74Y (Kannengiesser et al. 2009)
p16INK4A T77P (Kannengiesser et al. 2009)
p16INK4A R80P (Kannengiesser et al. 2009)
p16INK4A L97R (Kannengiesser et al. 2009, McKenzie et al. 2010)
p16INK4A R99P (Kannengiesser et al. 2009, McKenzie et al. 2010)
p16INK4A G23D shows a reduced ability to prevent CDK4-mediated phosphorylation of RB1 (Scaini et al. 2009) and to inhibit cellular proliferation (Scaini et al. 2014). Impairment of ability to inhibit cellular proliferation was also demonstrated for p16INK4A G35A and p16INK4A G35V (Scaini et al. 2014), p16INK4A D74Y (Scaini et al. 2014), p16INK4A R80P (Jenkins et al. 2013) and p16INK4A R99P (Jenkins et al. 2013).
Based on sequence change similarity, the following p16INK4A mutants that have not been tested for their ability to bind to CDK4 or CDK6, but have been reported in cancer and predicted to be pathogenic ( COSMIC database: Forbes et al. 2017) are annotated as candidates:
p16INK4A G23S
p16INK4A G23V
p16INK4A G35E
p16INK4A G35R
p16INK4A G35W
p16INK4A A60E
p16INK4A A60S
p16INK4A T77S
p16INK4A L97P
p16INK4A G23S and p16INK4A G23V show reduced ability to inhibit cellular proliferation (Scaini et al. 2014). p16INK4A G35E and p16INK4A G35R were shown to be markedly impaired in their ability to inhibit cellular proliferation, while p16INK4A G35W is somewhat impaired (Scaini et al. 2014). p16INK4A D74N (p16INK4A Asp74Ans) was not annotated because, while it is predicted to be pathogenic, it retains the ability to bind CDK4 and CDK6 (Yarbrough et al. 1999).
Mechanistic consequences of some p16INK4A mutations have not yet been elucidated. For example, substitution of alanine to proline at position 36, which is a consequence of a missense mutation in the exon 1alpha of CDKN2A, thus affecting only p16INK4A, results in expression of a mutant p16INK4A A36P protein. p16INK4A A36P retains the ability to bind to CDK4 (Becker et al. 2001, although not reproduced by McKenzie et al. 2010), but is not able to consistently inhibit CDK4-mediated phosphorylation of RB1 (Haferkamp et al. 2008), and is impaired in its ability to induce cell cycle arrest (Becker et al. 2001, Haferkamp et al. 2008). Another study shows that p16INK4A A36P retains cell cycle arrest-inducing ability, but is impaired in its ability to regulate intracellular oxidative stress (Jenkins et al. 2013).
Failed reaction: it does not take place, and no products form. Normal inputs: p16INK4A LoF mutants (CDK4) + Cdk4
Compartment: cytosol
Where:
  p16INK4A LoF mutants (CDK4) = any of p16INK4A R24P (CDKN2A), CDKN2A G23D, CDKN2A G35A, CDKN2A G35V, CDKN2A D74Y, CDKN2A T18_A19dup, CDKN2A A60V, CDKN2A A60R, CDKN2A G67_N71del, CDKN2A T77P, CDKN2A R80P, CDKN2A L97R, CDKN2A R99P, CDKN2A E88K, CDKN2A R112dup, CDKN2A G23S, CDKN2A G23V, CDKN2A G35E, CDKN2A G35R, CDKN2A G35W, CDKN2A A60S, CDKN2A A60E, CDKN2A T77S, CDKN2A L97P
  CDKN2A T18_A19dup: with Insertion of residues 18 to 19 at 20 from UniProt:P42771 CDKN2A
  CDKN2A G67_N71del: with Deletion of residues 67 to 71
  CDKN2A R112dup: with Insertion of residues 112 to 112 at 113 from UniProt:P42771 CDKN2A
PMID: 19712690, 19260062, 27899578, 10498896, 9328469, 17909018, 11595726, 20340136, 24659262

Members (2): CDK4, CDKN2A